Inflammatory cytokine Interleukin 6 (IL-6) plays an important role in hepatocarcinogenesis through the modulation of STAT3 pathway, MAPK route and cell cycle progression
The Role of MicroRNAs in Human Liver Cancers. Chiara Braconi, et al. Semin Oncol. ;38(6):752-763. PMC3928803, F2

The inflammatory cytokine Interleukin 6 (IL-6) plays an important role in hepatocarcinogenesis through the modulation of STAT3 pathway, MAPK route and cell cycle progression. Growing evidence suggests a role for miRNAs in the regulation of IL-6. miR-26 was shown to be inversely related to IL-6 expression in a cohort of Chinese HBV-related HCC where low expression of miR-26 correlated with dismal outcome. Liver expression of miR-26 is higher in women than men. Consistently, estrogen-dependent IL-6 over-expression in female rats was shown to be responsible for the lower incidence of HCC in female. The oncogenic miR-21 was shown to be induced by IL-6 in a STAT-3-dependent mechanism, suggesting an auto-stimulatoruy loop.

Candidate Homo sapiens genes, from OCR of the figure and alias matching: IL6, MAPK1, MAPK3, MAPK11, MAPK12, MAPK13, MAPK14, MAPK8, MAPK9, MAPK10, STAT3, MIR21, PTEN, AKT1, AKT2, AKT3
